Large neutral amino acids transporter small subunit 3 (gene SLC43A1, UniProt O75387, HMDBP02985, locus 11p11.2-p11.1); also called L-type amino acid transporter 3, Prostate cancer overexpressed gene 1 protein, Solute carrier family 43 member 1

Organism: Homo sapiens
Location: Membrane; Multi-pass membrane protein (Probable)
General function: Involved in transmembrane transport
Specific function: Sodium-independent, high affinity transport of large neutral amino acids. Has narrower substrate selectivity compared to SLC7A5 and SLC7A8 and mainly transports branched-chain amino acids and phenylalanine. Plays a role in the development of human prostate cancer, from prostatic intraepithelial neoplasia to invasive prostate cancer
Domains: MFS_1 (PF07690)

Associated metabolites:
Sodium

Gene Ontology:
Process: transport; establishment of localization; transmembrane transport

References:
PMID 15489334, PMID 9722952, PMID 12930836, PMID 9255310, PMID 11956097